Pathway figure: cGAS-STING activation in dying tumor cells and APCs. STING activation in antigen presenting cells (APC) occurs upon phagocytosis of tumor cells
Paper: cGAS-STING pathway targeted therapies and their applications in the treatment of high-grade glioma. Shashwat Tripathi, et al. F1000Res. 2022;11:1010. PMC9597127, F1

Caption: In the phagosome, MHC loading occurs and there is subsequent activation of T cells through T-cell Receptor (TCR) signaling. Degradation of tumor cells leads to the accumulation of cytoplasmic double-stranded DNA (dsDNA). dsDNA activates cGAS triggering the conversion of ATP and GTP into cyclic GMP-AMP (cGAMP), a second messenger. cGAMP activates STING which translocates to nuclear compartment triggering transcription of interferon stimulating genes (ISGs) and production of type I IFNs and proinflammatory cytokines through phosphorylation of IRF3 and NF-kB transcription factors. Similarly, within tumor cells, cDNA accumulation occurs due to DNA damage from chromosome instability or treatment leading to cGAS-STING pathway activation. Production of type I IFNs triggers the membrane translocation of retinoic acid early transcript 1 (RAE1), a NKG2D ligand which interacts with NK Cells resulting in their activation. Created with BioRender.com.
